BCL10-CARD14-MALT1 complex
Homo sapiens, CORUM

Functions: positive regulation of JNK cascade; positive regulation of NF-kappaB transcription factor activity
Disease: Induction of inflammatory gene expression by psoriasis- associated CARD14 mutants in human primary keratinocytes is MALT1-dependent, pointing to a role of the BCL10-CARD14-MALT1 complex in psoriasis.
Cell line: HEK293T cells
Purification: coimmunoprecipitation
Reference: PMID 27113748

Subunits (3):
- BCL10 (BCL10 immune signaling adaptor): B-cell lymphoma/leukemia 10
- CARD14 (caspase recruitment domain family member 14): Caspase recruitment domain-containing protein 14
- MALT1 (MALT1 paracaspase): Mucosa-associated lymphoid tissue lymphoma translocation protein 1
